L-valine biosynthesis in Afipia carboxidovorans (strain ATCC 49405 / DSM 1227 / KCTC 32145 / OM5) (Oligotropha carboxidovorans)

Class: Amino-acid biosynthesis

Sub-pathway: L-valine from pyruvate
Step 2 of 4: Ketol-acid reductoisomerase (NADP(+)), gene ilvC (OCAR_5292), UniProt B6JB83, EC 1.1.1.86
  (2R)-2,3-dihydroxy-3-methylbutanoate + NADP(+) = (2S)-2-acetolactate + NADPH + H(+) [RHEA:22068]
  (2R,3R)-2,3-dihydroxy-3-methylpentanoate + NADP(+) = (S)-2-ethyl-2-hydroxy-3-oxobutanoate + NADPH + H(+) [RHEA:13493]
  Cofactors: Mg(2+)
  Evidence for the pathway: by sequence model
